Pathway figure: Oxycodone metabolism
Paper: Influences on the pharmacokinetics of oxycodone: a multicentre cross-sectional study in 439 adult cancer patients. Trine Naalsund Andreassen, et al. Eur J Clin Pharmacol. 2011 May;67(5):493-506. PMC3076582, Fig. 1
Candidate Homo sapiens genes, from OCR of the figure and alias matching: CYP3A4, CYP2D6

Caption: Oxycodone metabolism. The major metabolic pathway (bold arrows) of oxycodone is the formation of noroxycodone via CYP3A4 enzymes. Noroxycodone is further metabolised to noroxymorphone via CYP2D6 enzymes. The minor metabolic pathways (narrow arrows) are formation of oxymorphone via CYP2D6 enzymes, and 6-keto reduction to α- and β-oxycodol. Oxymorphone is further metabolised to noroxymorphone via CYP3A4 enzymes
